MNXR161177: Phospholipid: diacylglycerol acyltransferase (20:5(5Z,8Z,11Z,14Z,17Z)/20:5(5Z,8Z,11Z,14Z,17Z)/16:0)

Reaction: 1,2-Diacyl-sn-glycerol(20:5(5Z,8Z,11Z,14Z,17Z)/20:5(5Z,8Z,11Z,14Z,17Z)) + Phosphatidylethanolamine(22:6(4Z,7Z,10Z,13Z,16Z,19Z)/16:0) = 1-22:6(4Z,7Z,10Z,13Z,16Z,19Z)-2-lysophosphatidylethanolamine + Triacylglycerol (20:5(5Z,8Z,11Z,14Z,17Z)/20:5(5Z,8Z,11Z,14Z,17Z)/16:0)
Not balanced or not checked.
Compounds:
- 1,2-Diacyl-sn-glycerol(20:5(5Z,8Z,11Z,14Z,17Z)/20:5(5Z,8Z,11Z,14Z,17Z)) (MNXM1091561; biggM:12dgr205n3)
- Phosphatidylethanolamine(22:6(4Z,7Z,10Z,13Z,16Z,19Z)/16:0) (MNXM1093912; biggM:pe226n3160)
- 1-22:6(4Z,7Z,10Z,13Z,16Z,19Z)-2-lysophosphatidylethanolamine (MNXM1091658; biggM:1agpe226)
- Triacylglycerol (20:5(5Z,8Z,11Z,14Z,17Z)/20:5(5Z,8Z,11Z,14Z,17Z)/16:0) (MNXM1094226; biggM:tag205n3205n3160)

The same reaction in each source database:
- BiGG PLDAGAT_EPA_EPA_PALM_PE_15_c (Phospholipid: diacylglycerol acyltransferase (20:5(5Z,8Z,11Z,14Z,17Z)/20:5(5Z,8Z,11Z,14Z,17Z)/16:0)): 1-22:6(4Z,7Z,10Z,13Z,16Z,19Z)-2-lysophosphatidylethanolamine + Triacylglycerol (20:5(5Z,8Z,11Z,14Z,17Z)/20:5(5Z,8Z,11Z,14Z,17Z)/16:0) = 1,2-Diacyl-sn-glycerol(20:5(5Z,8Z,11Z,14Z,17Z)/20:5(5Z,8Z,11Z,14Z,17Z)) + Phosphatidylethanolamine(22:6(4Z,7Z,10Z,13Z,16Z,19Z)/16:0)
